TTBK1 (tau tubulin kinase 1)
Bos taurus, PhosphoSitePlus kinase-substrate dataset

Notation: residue and position, then seven residues on each side, with modifiable residues in lower case

Substrates (1):
- MAPT (microtubule associated protein tau): S242 VVRTPPKsPSAAKSR (in vitro, human kinase); S403 GAEIVYKsPVVSGDT (in vitro, human kinase); S209 sGYSSPGsPGtPGSR (in vitro, human kinase); S202 SGKSGDRsGYSSPGs (in vitro, human kinase); T212 SSPGsPGtPGSRSRT (in vitro, human kinase); S411 PVVSGDTsPRHLSNV (in vitro, human kinase)
